Text mining of the figure suggests these Homo sapiens genes: ERBB2, TP53, KRAS, FGFR2, PIK3CA, PIK3R1, TNXB, LPA, AKT1, MAP3K1, MAP2K4

Caption: (A) Known KEGG pathway knowledge in cancer. (B) A common mutated pathway model for BRCA and OV initiation and progression. It is inferred based on the identified common gene sets and their participant pathway knowledge. The gene AKT1 does not appear in the identified common gene sets. (C) Only local parts of the common mutated pathway in (B) can be found by the individual cancer type approach BLP: (a) BRCA (up for 2 ≤ K ≤ 6, below for 7 ≤ K ≤ 10) and (b) OV, according to the detected genes in Table .
Paper: Discovery of cancer common and specific driver gene sets. Junhua Zhang, et al. Nucleic Acids Res. 2017 Jun 2;45(10):e86-e86. PMC5449640, F4
Pathway figure: Known KEGG pathway knowledge in cancer
